Possible Homo sapiens genes, matched automatically to the figure's text: MAPK9, MAPK8, SRC, SH3BP5, F2, MAPK10

Caption: Model of the JNK/Sab/Src/ROS signaling pathway and the role of F2 in H9c2 cells during H/R. H/R causes oxidative stress in mitochondria by activating JNK, which binds to mitochondrial outer membrane Sab protein, leading to inactivation of mitochondrial p-Src and increasing mitochondrial ROS production in H9c2 cells. F2 could inhibit H/R-induced JNK activation and ameliorate dephosphorylation of Src and reduce the mitochondrial ROS level.
Paper: N-n-Butyl Haloperidol Iodide Ameliorates Oxidative Stress in Mitochondria Induced by Hypoxia/Reoxygenation through the Mitochondrial c-Jun N-Terminal Kinase/Sab/Src/Reactive Oxygen Species Pathway in H9c2 Cells. Qianwen Chu, et al. Oxid Med Cell Longev. 2019;2019:7417561. PMC6530120, F9
Pathway figure: Model of the JNK/Sab/Src/ROS signaling pathway and the role of F2 in H9c2 cells during H/R
